RAB14 (RAB14, member RAS oncogene family)
Signalling relations curated in SPIKE. Organism: Homo sapiens.

Member of: Rab GTPases (family)
Interacts with: HLA-B (Y2H) [PMID 17145710]; LNX1 (Y2H) [PMID 16189514]; EEA1 [PMID 16962593]; HGS [PMID 16962593]; OCRL [PMID 16902405]; ATP5MF (Y2H) [PMID 16169070]; IKBKE (Y2H) [PMID 17145710]; DSTYK (Y2H) [PMID 17145710, 17353931]; BIN1 [PMID 16275660]; FBP2 (Y2H) [PMID 16189514]; HSPA8 (Y2H) [PMID 16169070]; AP1G1 [PMID 16962593]; RAB14 (Y2H) [PMID 16169070]; RAB14 (Y2H) [PMID 16169070]; FXR2 (Y2H) [PMID 16189514]; VHL (Y2H) [PMID 17145710]